AIFM1 (Homo sapiens): relations recorded in PhosphoSitePlus

AIFM1 has its phosphorylation controlled by PAK5 [PMID 33867848].